Possible Homo sapiens genes, matched automatically to the figure's text: FOSB, JUN, TP53, MMP9, FOS, MAPK8, MAPK10, EPB41L1, MAPK9, JUNB, FOSL2, FOSL1, JUND

Caption: . This schematic diagram summarizes the relationships of 4.1N and related JNK-c-Jun signaling molecules in this study, which are associated with cell proliferation, migration and adhesion.
Paper: Protein 4.1N acts as a potential tumor suppressor linking PP1 to JNK-c-Jun pathway regulation in NSCLC. Zi Wang, et al. Oncotarget. 2016 Jan 5;7(1):509-523. PMC4808014, F7
Pathway figure: Protein 4.1N acts as a potential tumor suppressor linking PP1 to JNK-c-Jun pathway regulation in NSCLC
